Compound: 3-Hydroxy-5,9,17-trioxo-4,5:9,10-disecoandrosta-1(10),2-dien-4-oate
KEGG compound C04844
Also called: (1E,2Z)-3-Hydroxy-5,9,17-trioxo-4,5:9,10-disecoandrosta-1(10),2-dien-4-oate; DSHA

Properties
Formula: C19H24O6
Exact mass: 348.1573
Mol weight: 348.39

Reactions
3,4-Dihydroxy-9,10-secoandrosta-1,3,5(10)-triene-9,17-dione + Oxygen <=> 3-Hydroxy-5,9,17-trioxo-4,5:9,10-disecoandrosta-1(10),2-dien-4-oate (R04597, EC 1.13.11.25)
3-Hydroxy-5,9,17-trioxo-4,5:9,10-disecoandrosta-1(10),2-dien-4-oate + H2O <=> 3-[(3aS,4S,7aS)-7a-Methyl-1,5-dioxo-octahydro-1H-inden-4-yl]propanoate + (2Z,4Z)-2-Hydroxyhexa-2,4-dienoate (R09883, EC 3.7.1.17)

Pathways
Steroid degradation (map00984)
Metabolic pathways (map01100)
Microbial metabolism in diverse environments (map01120)
Degradation of aromatic compounds (map01220)

Classification
Lipids > ST  Sterol lipids > ST02 Steroids > ST0202 C19 steroids (androgens) and derivatives

Cross-references
PubChem: 7401
LIPIDMAPS: LMST02020063
NIKKAJI: J1.927.771B
